Regulon: T-box(Val) regulon
Species: Bacillus amyloliquefaciens FZB42
Database: RegPrecise 3
Biological process: Amino acid metabolism
Effector: Val-tRNA
Regulator family: RF00230
Regulog: T-box(Val) - Bacillales
Regulator type: RNA regulatory element
Size: 1 genes in 1 operons
Method: comparative genomics reconstruction; positions are relative to the first gene's start codon

Regulated operons:
Operon valS
  Element: TACACCTGCTTTGAA... at -281 (score 117.6)
  valS (RBAM_025140): Valyl-tRNA synthetase (EC 6.1.1.9)
